Text mining of the figure suggests these Homo sapiens genes: MSN, GRB2, CALR, MRE11, RAE1, ROCK2, ATM, ATR, DOCK3, RAC1, TUBB, ATG12, CDK2, CDK6, CDK4, M6PR, TAM, VPS29, NPS, MTMR3

Caption: Schematic representation of the distinct pathway for internalisation of MSN, MWCNT, and ZnO NPs in CHO-K1 cells: The proposed mechanism involved MSN and ZnO NPs uptake through clathrin-mediated endocytosis. Phase 1, NPs binds with clathrin and adaptor proteins to form a clathrin-coated pit. The clathrin uncoated vesicles fused with early endosomes for subsequent endolysosomal trafficking. MWCNT internalised via ER-meditated phagocytosis involve the assembly of coronin, F-actin and other adaptor proteins on the plasma membrane for subsequent intracellular trafficking. ER play an essential role for recycling the receptor. Two distinct pathway regulate Rac1 pathway to modulate cytoskeleton dynamics or cell morphology. MWCNT synergise with other cell surface receptors like Cav to activate Ca2+signaling through the ER. Ca2+signaling linked to Rac1 pathway through DOCK3 protein. On the other hand, receptor tyrosine kinase (RTK) involved in Rho-Rac mediated signaling pathway to regulate the F-actin polymerisation. ZnO NPs upregulate the UBXN11 that induced the actin stress fiber formation and causes the cell rounding. The internalisation of ZnO nanoparticle can activate P53signaling pathways and subsequently affect DNA damage repair mechanism and cell cycle arrest
Paper: MSN, MWCNT and ZnO nanoparticle-induced CHO-K1 cell polarisation is linked to cytoskeleton ablation. Karmveer Yadav, et al. J Nanobiotechnology. 2021;19:45. PMC7881565, F6
Pathway figure: Distinct pathway for internalisation of MSN, MWCNT, and ZnO NPs in CHO-K1 cells: The proposed mechanism involved MSN and ZnO NPs uptake through clathrin-mediated endocytosis
